Organism: Rhizobium rhizogenes (strain K84 / ATCC BAA-868) (Agrobacterium radiobacter)

Sub-pathway: protein N(6)-(lipoyl)lysine from octanoyl-[acyl-carrier-protein]
Step 2 of 2: Lipoyl synthase, gene lipA (Arad_2255), UniProt B9JEZ6, EC 2.8.1.8
  [[Fe-S] cluster scaffold protein carrying a second [4Fe-4S](2+) cluster] + N(6)-octanoyl-L-lysyl-[protein] + 2 oxidized [2Fe-2S]-[ferredoxin] + 2 S-adenosyl-L-methionine + 4 H(+) = [[Fe-S] cluster scaffold protein] + N(6)-[(R)-dihydrolipoyl]-L-lysyl-[protein] + 4 Fe(3+) + 2 hydrogen sulfide + 2 5'-deoxyadenosine + 2 L-methionine + 2 reduced [2Fe-2S]-[ferredoxin] [RHEA:16585]
  Cofactors: [4Fe-4S] cluster
  Location: Cytoplasm
  Function: Catalyzes the radical-mediated insertion of two sulfur atoms into the C-6 and C-8 positions of the octanoyl moiety bound to the lipoyl domains of lipoate-dependent enzymes, thereby converting the octanoylated domains into lipoylated derivatives.
  Evidence for the pathway: by sequence model

Pathway: protein lipoylation via endogenous pathway (protein modification) in Rhizobium rhizogenes (strain K84 / ATCC BAA-868) (Agrobacterium radiobacter).
